Organism: Escherichia coli K-12 MG1655
Location: Cell inner membrane; Multi-pass membrane protein
General function: Involved in ammonium transmembrane transporter activity
Specific function: Involved in the uptake of ammonia

## Metabolites
Ammonia; Ammonium

## Gene Ontology
Component: cell part; membrane
Function: ammonium transmembrane transporter activity; cation transmembrane transporter activity; ion transmembrane transporter activity; organic cation transmembrane transporter activity; substrate-specific transmembrane transporter activity; transmembrane transporter activity; transporter activity
Process: establishment of localization; transmembrane transport; transport

## References
PMID 12023896, PMID 9278503, PMID 7984428, PMID 15919996, PMID 16738553, PMID 15361618, PMID 1645722, PMID 10931328, PMID 10637624, PMID 8843440, PMID 15563598

Protein: Ammonia channel (amtB, b0451, UniProt P69681); also called Ammonia transporter